# levoketoconazole
Type: synthetic organic, approved drug

Targets:
CYP11B1 (inhibitor, inhibition; pIC50 6.2; bovine; PMID 1495014)
CYP17A1 [CYP17A1] (inhibitor, inhibition; pKi 7.4; human; PMID 9526564)